Reaction: NAD+ + H2O + Fluorene-2-carboxaldehyde <-> NADH + H+ + Fluorene-2-carboxylate (SABIO-RK)

Homo sapiens: aldehyde dehydrogenase (NAD+) (EC 1.2.1.3). Source: Kinetics and Specificity of Human Liver Aldehyde Dehydrogenases toward Aliphatic, Aromatic, and Fused Polycyclic Aldehydes (PMID 8605195).
  Fluorene-2-carboxaldehyde + NAD+ + H2O => NADH + Fluorene-2-carboxylate + H+; tissue liver; pH 9.5, 25 °C; kcat 6 ± 0.6667 s^-1, Km(Fluorene-2-carboxaldehyde) 5.4e-08 ± 6e-09 M